# RNA polymerase-binding transcription factor
KEGG ortholog K06204
Symbol: dksA

Pathways
  Biofilm formation - Escherichia coli (map02026)

Functional classification
  KEGG Orthology (KO) > Brite Hierarchies > Protein families: genetic information processing > Transcription factors
  KEGG Orthology (KO) > Brite Hierarchies > Protein families: genetic information processing > Transcription machinery
  KEGG Orthology (KO) > Brite Hierarchies > Protein families: genetic information processing > Ribosome biogenesis
  Transcription factors > Prokaryotic type > Other transcription factors > Others
  Transcription machinery > Prokaryotic type > Bacterial type > Other transcription-related factors > Transcription elongation factors
  Ribosome biogenesis > Prokaryotic type > rRNA transcription factors

Genes in model organisms
  Escherichia coli K-12 MG1655: dksA
  Pseudomonas aeruginosa PAO1: PA4577, dksA, PA5536

Cross-references
  COG: COG1734

References
  Paul BJ et al. DksA: a critical component of the transcription initiation machinery that potentiates the regulation of rRNA promoters by ppGpp and the initiating NTP. Cell 118:311-22 (2004) PMID:15294157
  Mohr CD et al. A membrane-associated protein, FliX, is required for an early step in Caulobacter flagellar assembly. J Bacteriol 180:2175-85 (1998) PMID:9555902
